Innate immunity pathways in mosquitoes
Antiviral responses of arthropod vectors: an update on recent advances. Claudia Rückert, et al. Virusdisease. 2014 Sep;25(3):249-260. PMC4188209, F1

Innate immunity pathways in mosquitoes. Toll pathway PAMPs are recognised by extracellular PRRs which activate a proteolytic cascade leading to activation of the cytokine spaetzle by cleavage. Active spaetzle binds to the Toll receptor resulting in its dimerisation and a downstream signalling cascade results in the phosphorylation of Cactus, targeting it for degradation. Upon degradation of the negative regulator Cactus, REL1 translocates to the nucleus and activates transcription of effector genes. Imd pathway Binding of peptidoglycan of gram-negative bacteria to PRGP-like receptors activates Imd and a signal transduction cascade results in cleavage of Caspar from REL2, which translocates to the nucleus and activates transcription of AMPs. For both Toll and Imd it is unclear how these pathways become activated by viruses, but possible explanations are virus- or virus debris-associated PAMPs. JAK/STAT pathway Binding of the virus-induced cytokine Vago to an unknown cell surface receptor activates JAK, which in turn phosphorylates STAT. Phosphorylated STAT dimerises and translocates to the nucleus as a transcription factor. RNAi: Viral dsRNA molecules are recognised as foreign by Dcr-2 which cleaves the long dsRNA into 21 nt viRNAs. The viRNAs become incorporated into the RISC. The passenger strand of the viRNA is degraded and the RISC targets the viral genome/mRNA using the guide strand. Ago-2 slices the complementary target mRNA and inhibits synthesis of viral proteins. Viral dsRNA or ssRNA induces the production of piRNAs. Melanisation Mosquito pro-PO is activated by microorganisms such as bacteria and in some cases viruses. Activation of PO leads to the formation of melanin and in some cases PO activity is responsible for a reduction in infectious virus (whether or not this is due to melanin remains unclear)
